MNXR165912: glutathione gamma-glutamylcysteinyltransferase

Reaction: [Glu(-Cys)](n)-Gly + glutathione = [Glu(-Cys)](n+1)-Gly + glycine
Not balanced or not checked.
EC numbers: 2.3.2.15 (glutathione gamma-glutamylcysteinyltransferase)

The same reaction in each source database:
- Rhea 17917: [Glu(-Cys)](n)-Gly + glutathione + H(+) = [Glu(-Cys)](n+1)-Gly + glycine
